Curated chemical-gene interactions, Comparative Toxicogenomics Database
Organism: Gallus gallus

Effects on cell and tissue processes:
- [the compound co-treated with Glutethimide] results in increased porphyrin-containing compound biosynthetic process, in Hepatocytes, Cells, Cultured (PMID 2759551)
- [[the compound co-treated with Glutethimide] results in increased porphyrin-containing compound biosynthetic process] which results in increased abundance of coproporphyrin III, in Hepatocytes, Cells, Cultured (PMID 2759551)
- [[the compound co-treated with Glutethimide] results in increased porphyrin-containing compound biosynthetic process] which results in increased abundance of heptacarboxylic porphyrin, in Hepatocytes, Cells, Cultured (PMID 2759551)
- [[the compound co-treated with Glutethimide] results in increased porphyrin-containing compound biosynthetic process] which results in increased abundance of pentacarboxylic porphyrin, in Hepatocytes, Cells, Cultured (PMID 2759551)
- [[the compound co-treated with Glutethimide] results in increased porphyrin-containing compound biosynthetic process] which results in increased abundance of uroporphyrin I, in Hepatocytes, Cells, Cultured (PMID 2759551)
- [[the compound co-treated with Glutethimide] results in increased porphyrin-containing compound biosynthetic process] which results in increased abundance of uroporphyrin III, in Hepatocytes, Cells, Cultured (PMID 2759551)
- the compound results in increased porphyrin-containing compound biosynthetic process, in Hepatocytes, Cells, Cultured (PMID 2759551)
- the compound results in increased porphyrin-containing compound biosynthetic process, in Embryo, Nonmammalian, Hepatocytes, Cells, Cultured (PMID 6525176)
- [the compound results in increased porphyrin-containing compound biosynthetic process] which results in increased abundance of coproporphyrin III, in Hepatocytes, Cells, Cultured (PMID 2759551)
- [the compound results in increased porphyrin-containing compound biosynthetic process] which results in increased abundance of Coproporphyrins, in Embryo, Nonmammalian, Hepatocytes, Cells, Cultured (PMID 6525176)
- [the compound results in increased porphyrin-containing compound biosynthetic process] which results in increased abundance of Protoporphyrins, in Hepatocytes, Cells, Cultured (PMID 2759551)
- [the compound results in increased porphyrin-containing compound biosynthetic process] which results in increased abundance of Protoporphyrins, in Embryo, Nonmammalian, Hepatocytes, Cells, Cultured (PMID 6525176)
- [the compound results in increased porphyrin-containing compound biosynthetic process] which results in increased abundance of Uroporphyrins, in Embryo, Nonmammalian, Hepatocytes, Cells, Cultured (PMID 6525176)
- Deferoxamine inhibits the reaction [[the compound results in increased porphyrin-containing compound biosynthetic process] which results in increased abundance of Coproporphyrins], in Embryo, Nonmammalian, Hepatocytes, Cells, Cultured (PMID 6525176)
- Deferoxamine inhibits the reaction [[the compound results in increased porphyrin-containing compound biosynthetic process] which results in increased abundance of Uroporphyrins], in Embryo, Nonmammalian, Hepatocytes, Cells, Cultured (PMID 6525176)
- Deferoxamine promotes the reaction [[the compound results in increased porphyrin-containing compound biosynthetic process] which results in increased abundance of Protoporphyrins], in Embryo, Nonmammalian, Hepatocytes, Cells, Cultured (PMID 6525176)
- ferric nitrilotriacetate inhibits the reaction [the compound results in increased porphyrin-containing compound biosynthetic process], in Embryo, Nonmammalian, Hepatocytes, Cells, Cultured (PMID 6525176)
- ferric nitrilotriacetate inhibits the reaction [[the compound results in increased porphyrin-containing compound biosynthetic process] which results in increased abundance of Coproporphyrins], in Embryo, Nonmammalian, Hepatocytes, Cells, Cultured (PMID 6525176)
- ferric nitrilotriacetate inhibits the reaction [[the compound results in increased porphyrin-containing compound biosynthetic process] which results in increased abundance of Protoporphyrins], in Embryo, Nonmammalian, Hepatocytes, Cells, Cultured (PMID 6525176)
- ferric nitrilotriacetate promotes the reaction [[the compound results in increased porphyrin-containing compound biosynthetic process] which results in increased abundance of Uroporphyrins], in Embryo, Nonmammalian, Hepatocytes, Cells, Cultured (PMID 6525176)

Compound: Aminolevulinic Acid (MeSH D000622)
